EC 3.5.4.43: hydroxydechloroatrazine ethylaminohydrolase

Other names: 2,4-dihydroxy-6-(isopropylamino)-1,3,5-triazine ethylaminohydrolase; hydroxyatrazine hydrolase
Class: Hydrolases (EC 3.-.-.-) > Acting on carbon-nitrogen bonds, other than peptide bonds (EC 3.5.-.-) > In cyclic amidines (EC 3.5.4.-)
Reaction catalysed:
- hydroxyatrazine + H2O + H(+) = N-isopropylammelide + ethylamine
Rhea reactions: hydroxyatrazine + H2O + H(+) = N-isopropylammelide + ethylamine (RHEA:23092)
Comments:
- This bacterial enzyme is involved in degradation of the herbicide atrazine.
- The enzyme has a broad substrate range, and requires a monohydroxylated S-triazine ring with a minimum of one primary or secondary amine substituent and either a chloride or amine leaving group.
- It catalyzes both deamination and dechlorination reactions.
- Formerly EC 3.5.99.3.
Cofactors recorded on its proteins: Zn(2+) (1)
Pathways recorded on its proteins:
- Xenobiotic degradation; atrazine degradation; cyanurate from atrazine (1)

Swiss-Prot proteins (1 in 1 organisms):
- Pseudomonas sp. (strain ADP): atzB (P95442)
